Organism: Homo sapiens
Source: miRTarBase
Content: experimentally tested microRNA to target interactions; genes are those of the organism named

Repressed targets with strong evidence (5):
- FBXW7 (F-box and WD repeat domain containing 7): Luciferase reporter assay, qRT-PCR, Western blot; PMID 28000899
- RAB23 (RAB23, member RAS oncogene family): Luciferase reporter assay, qRT-PCR, Western blot; PMID 25489984
- SPAG5 (sperm associated antigen 5): Luciferase reporter assay, Western blotting, qRT-PCR; PMID 31792998
- KLF4 (KLF transcription factor 4): Luciferase reporter assay, qRT-PCR, Western blot (site ACUGUGGUUUCAGAUGUGCAAUA, ACUGUGGUUUCAGAUGAUGUUAA); PMID 27335771
- MDM2 (MDM2 proto-oncogene): Immunohistochemistry, Luciferase reporter assay, qRT-PCR, Western blot (site AAAACTTTAAAAGAAGTGCAATT, AAAACTTTAAAAGAAGGATCCAT); PMID 27688096

Weak evidence from HITS-CLIP, PMID 19536157 (7):
- PER2 (period circadian regulator 2)
- SHE (Src homology 2 domain containing E)
- OSMR (oncostatin M receptor)
- MED7 (mediator complex subunit 7)
- G2E3 (G2/M-phase specific E3 ubiquitin protein ligase)
- MUC21 (mucin 21, cell surface associated)
- MRPS16 (mitochondrial ribosomal protein S16)

Weak evidence from HITS-CLIP, PMID 21572407 (1):
PPP1R3D

Weak evidence from HITS-CLIP, PMID 23313552 (9):
- GATAD2B (GATA zinc finger domain containing 2B)
- DAND5 (DAN domain BMP antagonist family member 5)
- AGMAT (agmatinase (putative))
- NARF (nuclear prelamin A recognition factor)
- PNO1 (partner of NOB1 homolog)
- PLXNA3 (plexin A3)
- ZNF267 (zinc finger protein 267)
- LAX1 (lymphocyte transmembrane adaptor 1)
- MCF2L2 (MCF.2 cell line derived transforming sequence-like 2)

Weak evidence from HITS-CLIP, PMID 23706177 (3):
- EIF4EBP1 (eukaryotic translation initiation factor 4E binding protein 1)
- PRXL2C (peroxiredoxin like 2C)
- RBM28 (RNA binding motif protein 28)

Weak evidence from HITS-CLIP, PMID 23824327 (15):
- ALG14 (ALG14 UDP-N-acetylglucosaminyltransferase subunit)
- CCDC171 (coiled-coil domain containing 171)
- CFAP263 (cilia and flagella associated protein 263)
- ENTHD1 (ENTH domain containing 1)
- ESRP1 (epithelial splicing regulatory protein 1)
- FASLG (Fas ligand)
- FKBP9 (FKBP prolyl isomerase 9)
- ORAI2 (ORAI calcium release-activated calcium modulator 2)
- OTUD7B (OTU deubiquitinase 7B)
- PELP1 (proline, glutamate and leucine rich protein 1)
- POLQ (DNA polymerase theta)
- RBM27 (RNA binding motif protein 27)
- SH2B3 (SH2B adaptor protein 3)
- YIPF4 (Yip1 domain family member 4)
- ZDHHC5 (zDHHC palmitoyltransferase 5)

Weak evidence from HITS-CLIP, PMID 27418678 (2):
TRMT2B, ACTC1

Weak evidence from HITS-CLIP, PMID 28735896 (1):
- UQCRFS1 (ubiquinol-cytochrome c reductase, Rieske iron-sulfur polypeptide 1)

Weak evidence from PAR-CLIP, HITS-CLIP, PMID 21572407 (1):
- LONRF3 (LON peptidase N-terminal domain and ring finger 3)

Weak evidence from PAR-CLIP, PMID 20371350 (20):
- ATOX1 (antioxidant 1 copper chaperone)
- BAK1 (BCL2 antagonist/killer 1)
- BMAL2 (basic helix-loop-helix ARNT like 2)
- C11orf24 (chromosome 11 open reading frame 24)
- C5orf24 (chromosome 5 open reading frame 24)
- CPEB3 (cytoplasmic polyadenylation element binding protein 3)
- FMN1 (formin 1)
- GNAQ (G protein subunit alpha q)
- GPBP1L1 (GC-rich promoter binding protein 1 like 1)
- HOXA13 (homeobox A13)
- NF2 (NF2, moesin-ezrin-radixin like (MERLIN) tumor suppressor)
- PRRC2B (proline rich coiled-coil 2B)
- REV3L (REV3 like, DNA directed polymerase zeta catalytic subunit)
- RNF4 (ring finger protein 4)
- RNF44 (ring finger protein 44)
- SRFBP1 (serum response factor binding protein 1)
- TEF (TEF transcription factor, PAR bZIP family member)
- TLR3 (toll like receptor 3)
- TMEM41A (transmembrane protein 41A)
- ZNF277 (zinc finger protein 277)

Weak evidence from PAR-CLIP, PMID 21572407 (73):
KIAA1958, TRIM36, LETM1, REL, SESN3, MAP2K4, CIDEC, ZNF75A, PIP5K1C, PDZD8, ZNF695, SZRD1, BLTP3A, KIF5B, PAX9, ZFYVE21, LHFPL2, RAB3D, GTF2E1, MYLIP, MED19, MRO, TOR4A, KLHL27, PRRG4,
ZNF460, CNEP1R1, WDR81, USP28, BMPR1A, KLHDC10, PTGR3, SLX4, PGAM4, GATA6, AGBL5, MED29, CDK5R1, MYZAP, PAIP1, FNIP1, ZSCAN12, ELOA, PPP1R37, AKAP10, HMGA2, CLN8, NPY4R, VMA21, NUFIP2,
EXOC5, VPS4B, GEMIN2, PHLPP2, NUP43, UCK2, ZNF417, CNNM4, HOXC8, SMARCA5, SMU1, NFYB, SPCS3, ZNF598, AEN, SPRYD4, ARF1, NUCKS1, AP5Z1, TBC1D8, AURKA, CLTA, PMEPA1

Weak evidence from PAR-CLIP, PMID 22012620 (19):
ANP32E, CCSER2, EIF4EBP2, ERGIC2, GALNT7, GFPT2, GOLGA3, GRAMD4, GULP1, LCOR, PTAR1, SLC39A14, SLC7A11, SOX11, TOB1, WASL, ZFC3H1, ZNF24, ZNF772

Weak evidence from PAR-CLIP, PMID 22100165 (3):
FKBP1A, PPIC, FOXN2

Weak evidence from PAR-CLIP, PMID 22291592 (1):
UBXN4

Weak evidence from PAR-CLIP, PMID 23446348 (45):
- ARID1B (AT-rich interaction domain 1B)
- ASGR2 (asialoglycoprotein receptor 2)
- BCAT1 (branched chain amino acid transaminase 1)
- BMP8A (bone morphogenetic protein 8a)
- C1orf35 (chromosome 1 open reading frame 35)
- CNIH1 (cornichon family member 1)
- CNOT2 (CCR4-NOT transcription complex subunit 2)
- COX20 (cytochrome c oxidase assembly factor COX20)
- CPEB4 (cytoplasmic polyadenylation element binding protein 4)
- CTDSPL (CTD small phosphatase like)
- DDIT4 (DNA damage inducible transcript 4)
- DDX3X (DEAD-box helicase 3 X-linked)
- DUSP5 (dual specificity phosphatase 5)
- EID2B (EP300 interacting inhibitor of differentiation 2B)
- GID4 (GID complex subunit 4 homolog)
- GOLGA8B (golgin A8 family member B)
- GOLGA8IP (golgin A8 family member I, pseudogene)
- GOLGA8J (golgin A8 family member J)
- GTF2A1 (general transcription factor IIA subunit 1)
- INCENP (inner centromere protein)
- IRGQ (immunity related GTPase Q)
- KLHL15 (kelch like family member 15)
- MAP1B (microtubule associated protein 1B)
- MOAP1 (modulator of apoptosis 1)
- NIBAN1 (niban apoptosis regulator 1)
- NRAS (NRAS proto-oncogene, GTPase)
- PAWR (pro-apoptotic WT1 regulator)
- PCMTD1 (protein-L-isoaspartate (D-aspartate) O-methyltransferase domain containing 1)
- PURG (purine rich element binding protein G)
- RPL9 (ribosomal protein L9)
- RSBN1 (round spermatid basic protein 1)
- SERTAD3 (SERTA domain containing 3)
- SLC25A32 (solute carrier family 25 member 32)
- SLC25A36 (solute carrier family 25 member 36)
- TENT4A (terminal nucleotidyltransferase 4A)
- TMF1 (TATA element modulatory factor 1)
- TPPP (tubulin polymerization promoting protein)
- TRAM2 (translocation associated membrane protein 2)
- TULP4 (TUB like protein 4)
- XKR7 (XK related 7)
- ZFP62 (ZFP62 zinc finger protein)
- ZIC5 (Zic family zinc finger 5)
- ZNF134 (zinc finger protein 134)
- ZNF264 (zinc finger protein 264)
- ZNF354B (zinc finger protein 354B)

Weak evidence from PAR-CLIP, PMID 23592263 (45):
- GOLGA8A (golgin A8 family member A)
- TXLNA (taxilin alpha)
- PARD6B (par-6 family cell polarity regulator beta)
- RBFOX2 (RNA binding fox-1 homolog 2)
- DNAJB9 (DnaJ heat shock protein family (Hsp40) member B9)
- SOX4 (SRY-box transcription factor 4)
- PTGES2 (prostaglandin E synthase 2)
- BAZ2B (bromodomain adjacent to zinc finger domain 2B)
- FGF2 (fibroblast growth factor 2)
- CDC5L (cell division cycle 5 like)
- BCL2L11 (BCL2 like 11)
- MCOLN2 (mucolipin TRP cation channel 2)
- MRPS21 (mitochondrial ribosomal protein S21)
- TMEM239 (transmembrane protein 239)
- ATF7IP (activating transcription factor 7 interacting protein)
- H3-5 (H3.5 histone)
- CASKIN1 (CASK interacting protein 1)
- TAF8 (TATA-box binding protein associated factor 8)
- PLEKHA1 (pleckstrin homology domain containing A1)
- H3-3B (H3.3 histone B)
- EIF1 (eukaryotic translation initiation factor 1)
- ZBTB8B (zinc finger and BTB domain containing 8B)
- EDEM1 (ER degradation enhancing alpha-mannosidase like protein 1)
- DDI2 (DDI proteasomal shuttling factor 2)
- IL6ST (interleukin 6 cytokine family signal transducer)
- INSIG1 (insulin induced gene 1)
- CEP20 (centrosomal protein 20)
- TOR1B (torsin family 1 member B)
- TNFRSF13C (TNF receptor superfamily member 13C)
- ZC3HAV1L (ZC3HAV1 like)
- ZNRF3 (zinc and ring finger 3)
- HIVEP1 (HIVEP zinc finger 1)
- TWF1 (twinfilin actin binding protein 1)
- MFF (mitochondrial fission factor)
- CNOT4 (CCR4-NOT transcription complex subunit 4)
- MKNK2 (MAPK interacting serine/threonine kinase 2)
- ITPR1 (inositol 1,4,5-trisphosphate receptor type 1)
- OPA3 (outer mitochondrial membrane lipid metabolism regulator OPA3)
- KIAA1586 (KIAA1586)
- NLRP9 (NLR family pyrin domain containing 9)
- SNRPD1 (small nuclear ribonucleoprotein D1 polypeptide)
- SLC33A1 (solute carrier family 33 member 1)
- CYP2C19 (cytochrome P450 family 2 subfamily C member 19)
- GM2A (ganglioside GM2 activator)
- POFUT4 (protein O-fucosyltransferase 4)

Weak evidence from PAR-CLIP, PMID 24398324 (10):
- BCL11B (BCL11 transcription factor B)
- ZDHHC21 (zDHHC palmitoyltransferase 21)
- BLTP1 (bridge-like lipid transfer protein family member 1)
- RRN3 (RNA polymerase I transcription factor RRN3)
- SLC12A5 (solute carrier family 12 member 5)
- BTG2 (BTG anti-proliferation factor 2)
- UBE2Z (ubiquitin conjugating enzyme E2 Z)
- ABCF2 (ATP binding cassette subfamily F member 2)
- CIC (capicua transcriptional repressor)
- ITPRID2 (ITPR interacting domain containing 2)

Weak evidence from PAR-CLIP, PMID 26701625 (29):
C17orf75 ITGB8 SUPT7L MTMR10 DUS2 BPTF F11R RAD51 HP1BP3 GUF1 CHST1 ZNF850 CD226 LILRA2 NUGGC CCNB1 AP3S2 CD180 TIRAP RBPJ PRPS1 TSPAN31 CYTH2 KCNC4 PIK3CD
ZNF317 ARPIN-AP3S2 CAPZB AMD1

Weak evidence from PAR-CLIP, PMID 27292025 (43):
APOBEC3F ARGFX B4GALT7 C1GALT1C1 CAD CARD6 CYP20A1 CYRIA DENND2C DYNC1LI2 EIF5A2 FBXW2 FLCN GCNT3 GGCX IFITM1 NCAPG2 NKAP OR2A4 PCBD2 PGPEP1 PKNOX1 RANBP6 RBMS2 RLIM
RPL23 RPL24 SASH1 SPATS2L STAT2 TANK TATDN3 TMEM184B TMEM33 TMEM44 TXNDC15 UGDH VHLL ZBTB34 ZDHHC24 ZNF157 ZNF383 ZNF607

microRNA: hsa-miR-367-3p
